Reaction: ATP + NH3 + D-Ribose 5-phosphate <-> ADP + Phosphate + 5-Phospho-beta-D-ribosylamine (SABIO-RK)